A KEGG ortholog group

Functional classification
* KEGG Orthology (KO) > Not Included in Pathway or Brite > Unclassified: metabolism > Enzymes with EC numbers
* Enzymes > 1. Oxidoreductases > 1.6  Acting on NADH or NADPH > 1.6.5  With a quinone or similar compound as acceptor > 1.6.5.9  this ortholog

This ortholog is NADH:quinone reductase (non-electrogenic).
KEGG ortholog K23948
EC: 1.6.5.9

Genes in model organisms
* Pseudomonas aeruginosa PAO1: PA1024

Cross-references
* COG: COG2070
* GO: 0050136

References
* Ball J et al. Functional Annotation of a Presumed Nitronate Monoxygenase Reveals a New Class of NADH:Quinone Reductases. J Biol Chem 291:21160-21170 (2016) doi:10.1074/jbc.M116.739151
